Text mining of the figure suggests these Homo sapiens genes: STAT3, NLRP3, GSDMD, IL18

Caption: The proposed mechanism of PSVII treatment in psoriasis involves the modulation of the STAT3/NF-κB signaling pathway and the regulation of pyroptosis. Initial animal and cellular studies have revealed that PSVII exhibits anti-psoriatic and anti-inflammatory properties. These effects are likely mediated through its regulation of the STAT3/NF-κB signaling pathway and its influence on pyroptosis
Paper: Paris saponin VII attenuates psoriasiform inflammation by regulating STAT3/NFκB signaling pathway and Caspase-1-induced pyroptosis. Xiangnan Zhou, et al. Mol Med. 2025;31(NA). PMC12096500, F8
Pathway figure: Proposed mechanism of PSVII treatment in psoriasis involves the modulation of the STAT3/NFKB signaling pathway and the regulation of pyroptosis
